bisbenzylisoquinoline alkaloid biosynthesis

Source: MetaCyc pathway diagram

Processes:
1. O2 + H+ + NADPH + 2 (R)-N-methylcoclaurine => guattegaumerine + NADP+ + 2 H2O
   catalysed by: berbamunine synthase
2. (S)-N-methylcoclaurine + O2 + NADPH + (R)-N-methylcoclaurine + H+ => berbamunine + NADP+ + 2 H2O
   catalysed by: berbamunine synthase

Identifier: PWY-5472
